GLRA1+GLRB
Organism: Homo sapiens

Ligands in cell-cell communication lists:
Glycine (made or released through SLC6A5+SHMT1): listed by CellPhoneDB v5; Signaling by Glycine; ligand-receptor
Glycine (made or released through SLC6A5+SHMT2): listed by CellPhoneDB v5; Signaling by Glycine; ligand-receptor
Glycine (made or released through SLC6A9+SHMT1): listed by CellPhoneDB v5; Signaling by Glycine; ligand-receptor
Glycine (made or released through SLC6A9+SHMT2): listed by CellPhoneDB v5; Signaling by Glycine; ligand-receptor
SHMT1+SLC6A5: listed by OmniPath ligrecextra; PMID 9131721
SHMT1+SLC6A9: listed by OmniPath ligrecextra; PMID 9131721
SHMT2+SLC6A5: listed by OmniPath ligrecextra; PMID 9131721
SHMT2+SLC6A9: listed by OmniPath ligrecextra; PMID 9131721
SLC6A5+SHMT1: listed by CellChatDB v2; Glycine signalling; non-protein signaling; PMID 9131721
SLC6A5+SHMT2: listed by CellChatDB v2; Glycine signalling; non-protein signaling; PMID 9131721
SLC6A9+SHMT1: listed by CellChatDB v2; Glycine signalling; non-protein signaling; PMID 9131721
SLC6A9+SHMT2: listed by CellChatDB v2; Glycine signalling; non-protein signaling; PMID 9131721